Candidate Homo sapiens genes, from OCR of the figure and alias matching: REL, NFKB2, TEK, RHOD, NFKB1, PIK3R3, PIK3R6, PIK3R5, PIK3CG, PIK3R4, AKT2, AKT3, PIK3CA, RELB, PIK3CB, RELA, AKT1, PIK3CD

Caption: A schematic model of the angiopoietin-Tie2 ligand-receptor system. Quiescent endothelial cells are attached to pericytes that constitutively produce Ang-1. As a vascular maintenance factor, Ang-1 reacts with the endothelial tyrosine kinase receptor Tie2. Ligand binding to the extracellular domain of Tie2 results in receptor dimerization, autophosphorylation, docking of adaptors and coupling to intracellular signalling pathways. Signal transduction by Tie2 activates the PI3K/Akt cell survival signalling pathway, thereby leading to vascular stabilization. Tie2 activation also inhibits the NF-κB-dependent expression of inflammatory genes, such as those encoding luminal adhesion molecules (for example, intercellular adhesion molecule-1, vascular cell adhesion molecule-1 and E-selectin). Ang-2 is stored and rapidly released from WPBs in an autocrine and paracrine fashion upon stimulation by various inflammatory agents. Ang-2 acts as an antagonist of Ang-1, stops Tie2 signalling, and sensitizes endothelium to inflammatory mediators (for example, tumour necrosis factor-α) or facilitates vascular endothelial growth factor-induced angiogenesis. Ang-2-mediated disruption of protective Ang-1/Tie2 signalling causes disassembly of cell-cell junctions via the Rho kinase pathway. In inflammation, this process causes capillary leakage and facilitates transmigration of leucocytes. In angiogenesis, loss of cell-cell contacts is a prerequisite for endothelial cell migration and new vessel formation. Ang, angiopoietin; NF-κB, nuclear factor-κB; PI3K, phosphoinositide-3 kinase; WPB, Weibel-Palade body.
Paper: Bench-to-bedside review: Angiopoietin signalling in critical illness – a future target?. Matijs van Meurs, et al. Crit Care. 2009;13(2):207-207. PMC2689450, Figure 1
Pathway figure: Schematic model of the angiopoietin-Tie2 ligand-receptor system
